Curated chemical-gene interactions, Comparative Toxicogenomics Database (part 13 of 15)
Organism: Homo sapiens

- [the compound results in increased abundance of [Particulate Matter co-treated with Polycyclic Aromatic Hydrocarbons]] which results in increased expression of SHISA2 mRNA (PMID 29432896)
- [[the compound co-treated with 1-Butanol] results in increased abundance of [Particulate Matter co-treated with Polycyclic Aromatic Hydrocarbons]] which results in increased expression of SHMT2 mRNA (PMID 29432896)
- [the compound results in increased abundance of [Particulate Matter co-treated with Polycyclic Aromatic Hydrocarbons]] which results in increased expression of SHMT2 mRNA (PMID 29432896)
- [the compound results in increased abundance of [Particulate Matter co-treated with Polycyclic Aromatic Hydrocarbons]] which results in increased expression of SHROOM4 mRNA (PMID 29432896)
- [[the compound co-treated with 1-Butanol] results in increased abundance of [Particulate Matter co-treated with Polycyclic Aromatic Hydrocarbons]] which results in increased expression of SIK1 mRNA (PMID 29432896)
- [[the compound co-treated with 1-Butanol] results in increased abundance of [Particulate Matter co-treated with Polycyclic Aromatic Hydrocarbons]] which results in increased expression of SINHCAF mRNA (PMID 29432896)
- [[the compound co-treated with Ethanol] results in increased abundance of [Particulate Matter co-treated with Polycyclic Aromatic Hydrocarbons]] which results in decreased expression of SIP1 mRNA (PMID 29432896)
- [[the compound co-treated with 1-Butanol] results in increased abundance of [Particulate Matter co-treated with Polycyclic Aromatic Hydrocarbons]] which results in decreased expression of SIPA1 mRNA (PMID 29432896)
- [[the compound co-treated with 1-Butanol] results in increased abundance of [Particulate Matter co-treated with Polycyclic Aromatic Hydrocarbons]] which results in increased expression of SIVA1 mRNA (PMID 29432896)
- [[the compound co-treated with Ethanol] results in increased abundance of [Particulate Matter co-treated with Polycyclic Aromatic Hydrocarbons]] which results in decreased expression of SKA3 mRNA (PMID 29432896)
- [the compound results in increased abundance of [Particulate Matter co-treated with Polycyclic Aromatic Hydrocarbons]] which results in decreased expression of SKA3 mRNA (PMID 29432896)
- [[the compound co-treated with isobutyl alcohol] results in increased abundance of [Particulate Matter co-treated with Polycyclic Aromatic Hydrocarbons]] which results in decreased expression of SLC11A2 mRNA (PMID 29432896)
- [[the compound co-treated with 1-Butanol] results in increased abundance of [Particulate Matter co-treated with Polycyclic Aromatic Hydrocarbons]] which results in decreased expression of SLC16A14 mRNA (PMID 29432896)
- [[the compound co-treated with Ethanol] results in increased abundance of [Particulate Matter co-treated with Polycyclic Aromatic Hydrocarbons]] which results in decreased expression of SLC16A14 mRNA (PMID 29432896)
- [the compound results in increased abundance of [Particulate Matter co-treated with Polycyclic Aromatic Hydrocarbons]] which results in decreased expression of SLC16A14 mRNA (PMID 29432896)
- [[the compound co-treated with 1-Butanol] results in increased abundance of [Particulate Matter co-treated with Polycyclic Aromatic Hydrocarbons]] which results in increased expression of SLC16A5 mRNA (PMID 29432896)
- [the compound results in increased abundance of [Particulate Matter co-treated with Polycyclic Aromatic Hydrocarbons]] which results in increased expression of SLC1A5 mRNA (PMID 29432896)
- [[the compound co-treated with 1-Butanol] results in increased abundance of [Particulate Matter co-treated with Polycyclic Aromatic Hydrocarbons]] which results in increased expression of SLC20A1 mRNA (PMID 29432896)
- [the compound results in increased abundance of [Particulate Matter co-treated with Polycyclic Aromatic Hydrocarbons]] which results in increased expression of SLC20A1 mRNA (PMID 29432896)
- [[the compound co-treated with 1-Butanol] results in increased abundance of [Particulate Matter co-treated with Polycyclic Aromatic Hydrocarbons]] which results in increased expression of SLC22A23 mRNA (PMID 29432896)
- [[the compound co-treated with 1-Butanol] results in increased abundance of [Particulate Matter co-treated with Polycyclic Aromatic Hydrocarbons]] which results in decreased expression of SLC26A6 mRNA (PMID 29432896)
- [[the compound co-treated with isobutyl alcohol] results in increased abundance of [Particulate Matter co-treated with Polycyclic Aromatic Hydrocarbons]] which results in decreased expression of SLC26A6 mRNA (PMID 29432896)
- [the compound results in increased abundance of [Particulate Matter co-treated with Polycyclic Aromatic Hydrocarbons]] which results in decreased expression of SLC26A6 mRNA (PMID 29432896)
- [the compound results in increased abundance of [Particulate Matter co-treated with Polycyclic Aromatic Hydrocarbons]] which results in decreased expression of SLC2A8 mRNA (PMID 29432896)
- [[the compound co-treated with 1-Butanol] results in increased abundance of [Particulate Matter co-treated with Polycyclic Aromatic Hydrocarbons]] which results in increased expression of SLC30A1 mRNA (PMID 29432896)
- [[the compound co-treated with isobutyl alcohol] results in increased abundance of [Particulate Matter co-treated with Polycyclic Aromatic Hydrocarbons]] which results in decreased expression of SLC33A2 mRNA (PMID 29432896)
- [[the compound co-treated with 1-Butanol] results in increased abundance of [Particulate Matter co-treated with Polycyclic Aromatic Hydrocarbons]] which results in decreased expression of SLC35A1 mRNA (PMID 29432896)
- [[the compound co-treated with Ethanol] results in increased abundance of [Particulate Matter co-treated with Polycyclic Aromatic Hydrocarbons]] which results in decreased expression of SLC35A1 mRNA (PMID 29432896)
- [[the compound co-treated with 1-Butanol] results in increased abundance of [Particulate Matter co-treated with Polycyclic Aromatic Hydrocarbons]] which results in increased expression of SLC3A2 mRNA (PMID 29432896)
- [[the compound co-treated with Ethanol] results in increased abundance of [Particulate Matter co-treated with Polycyclic Aromatic Hydrocarbons]] which results in increased expression of SLC3A2 mRNA (PMID 29432896)
- [the compound results in increased abundance of [Particulate Matter co-treated with Polycyclic Aromatic Hydrocarbons]] which results in increased expression of SLC3A2 mRNA (PMID 29432896)
- [[the compound co-treated with isobutyl alcohol] results in increased abundance of [Particulate Matter co-treated with Polycyclic Aromatic Hydrocarbons]] which results in decreased expression of SLC43A3 mRNA (PMID 29432896)
- [[the compound co-treated with 1-Butanol] results in increased abundance of [Particulate Matter co-treated with Polycyclic Aromatic Hydrocarbons]] which results in decreased expression of SLC44A1 mRNA (PMID 29432896)
- [[the compound co-treated with Ethanol] results in increased abundance of [Particulate Matter co-treated with Polycyclic Aromatic Hydrocarbons]] which results in decreased expression of SLC44A1 mRNA (PMID 29432896)
- [[the compound co-treated with isobutyl alcohol] results in increased abundance of [Particulate Matter co-treated with Polycyclic Aromatic Hydrocarbons]] which results in decreased expression of SLC44A1 mRNA (PMID 29432896)
- [[the compound co-treated with 1-Butanol] results in increased abundance of [Particulate Matter co-treated with Polycyclic Aromatic Hydrocarbons]] which results in decreased expression of SLC44A4 mRNA (PMID 29432896)
- [[the compound co-treated with 1-Butanol] results in increased abundance of [Particulate Matter co-treated with Polycyclic Aromatic Hydrocarbons]] which results in decreased expression of SLC4A5 mRNA (PMID 29432896)
- [the compound results in increased abundance of [Particulate Matter co-treated with Polycyclic Aromatic Hydrocarbons]] which results in decreased expression of SLC4A5 mRNA (PMID 29432896)
- [[the compound co-treated with 1-Butanol] results in increased abundance of [Particulate Matter co-treated with Polycyclic Aromatic Hydrocarbons]] which results in increased expression of SLC6A9 mRNA (PMID 29432896)
- [[the compound co-treated with Ethanol] results in increased abundance of [Particulate Matter co-treated with Polycyclic Aromatic Hydrocarbons]] which results in increased expression of SLC6A9 mRNA (PMID 29432896)
- [the compound results in increased abundance of [Particulate Matter co-treated with Polycyclic Aromatic Hydrocarbons]] which results in increased expression of SLC6A9 mRNA (PMID 29432896)
- [[the compound co-treated with 1-Butanol] results in increased abundance of [Particulate Matter co-treated with Polycyclic Aromatic Hydrocarbons]] which results in decreased expression of SLC71A3P mRNA (PMID 29432896)
- [the compound results in increased abundance of [Particulate Matter co-treated with Polycyclic Aromatic Hydrocarbons]] which results in increased expression of SLC7A1 mRNA (PMID 29432896)
- [[the compound co-treated with 1-Butanol] results in increased abundance of [Particulate Matter co-treated with Polycyclic Aromatic Hydrocarbons]] which results in increased expression of SLC7A5 mRNA (PMID 29432896)
- [[the compound co-treated with Ethanol] results in increased abundance of [Particulate Matter co-treated with Polycyclic Aromatic Hydrocarbons]] which results in increased expression of SLC7A5 mRNA (PMID 29432896)
- [the compound results in increased abundance of [Particulate Matter co-treated with Polycyclic Aromatic Hydrocarbons]] which results in increased expression of SLC7A5 mRNA (PMID 29432896)
- [[the compound co-treated with Ethanol] results in increased abundance of [Particulate Matter co-treated with Polycyclic Aromatic Hydrocarbons]] which results in decreased expression of SLF2 mRNA (PMID 29432896)
- [[the compound co-treated with isobutyl alcohol] results in increased abundance of [Particulate Matter co-treated with Polycyclic Aromatic Hydrocarbons]] which results in decreased expression of SLF2 mRNA (PMID 29432896)
- [[the compound co-treated with 1-Butanol] results in increased abundance of [Particulate Matter co-treated with Polycyclic Aromatic Hydrocarbons]] which results in increased expression of SMAD3 mRNA (PMID 29432896)
- [[the compound co-treated with 1-Butanol] results in increased abundance of [Particulate Matter co-treated with Polycyclic Aromatic Hydrocarbons]] which results in increased expression of SMARCB1 mRNA (PMID 29432896)
- [[the compound co-treated with 1-Butanol] results in increased abundance of [Particulate Matter co-treated with Polycyclic Aromatic Hydrocarbons]] which results in increased expression of SNAI2 mRNA (PMID 29432896)
- [[the compound co-treated with Ethanol] results in increased abundance of [Particulate Matter co-treated with Polycyclic Aromatic Hydrocarbons]] which results in decreased expression of SNCA mRNA (PMID 29432896)
- [the compound results in increased abundance of [Particulate Matter co-treated with Polycyclic Aromatic Hydrocarbons]] which results in decreased expression of SNCA mRNA (PMID 29432896)
- [the compound results in increased abundance of [Particulate Matter co-treated with Polycyclic Aromatic Hydrocarbons]] which results in increased expression of SNHG15 mRNA (PMID 29432896)
- [[the compound co-treated with isobutyl alcohol] results in increased abundance of [Particulate Matter co-treated with Polycyclic Aromatic Hydrocarbons]] which results in decreased expression of SNHG6 mRNA (PMID 29432896)
- [[the compound co-treated with 1-Butanol] results in increased abundance of [Particulate Matter co-treated with Polycyclic Aromatic Hydrocarbons]] which results in increased expression of SNHG7 mRNA (PMID 29432896)
- [[the compound co-treated with Ethanol] results in increased abundance of [Particulate Matter co-treated with Polycyclic Aromatic Hydrocarbons]] which results in increased expression of SNHG7 mRNA (PMID 29432896)
- [the compound results in increased abundance of [Particulate Matter co-treated with Polycyclic Aromatic Hydrocarbons]] which results in increased expression of SNHG7 mRNA (PMID 29432896)
- [the compound results in increased abundance of [Particulate Matter co-treated with Polycyclic Aromatic Hydrocarbons]] which results in increased expression of SNHG8 mRNA (PMID 29432896)
- [[the compound co-treated with isobutyl alcohol] results in increased abundance of [Particulate Matter co-treated with Polycyclic Aromatic Hydrocarbons]] which results in decreased expression of SNIP1 mRNA (PMID 29432896)
- [[the compound co-treated with 1-Butanol] results in increased abundance of [Particulate Matter co-treated with Polycyclic Aromatic Hydrocarbons]] which results in increased expression of SNORD104 mRNA (PMID 29432896)
- [[the compound co-treated with Ethanol] results in increased abundance of [Particulate Matter co-treated with Polycyclic Aromatic Hydrocarbons]] which results in increased expression of SNORD104 mRNA (PMID 29432896)
- [the compound results in increased abundance of [Particulate Matter co-treated with Polycyclic Aromatic Hydrocarbons]] which results in increased expression of SNORD104 mRNA (PMID 29432896)
- [[the compound co-treated with isobutyl alcohol] results in increased abundance of [Particulate Matter co-treated with Polycyclic Aromatic Hydrocarbons]] which results in decreased expression of SNORD96A mRNA (PMID 29432896)
- [[the compound co-treated with isobutyl alcohol] results in increased abundance of [Particulate Matter co-treated with Polycyclic Aromatic Hydrocarbons]] which results in decreased expression of SNRNP25 mRNA (PMID 29432896)
- [the compound results in increased abundance of [Particulate Matter co-treated with Polycyclic Aromatic Hydrocarbons]] which results in decreased expression of SNRNP25 mRNA (PMID 29432896)
- [the compound results in increased abundance of [Particulate Matter co-treated with Polycyclic Aromatic Hydrocarbons]] which results in decreased expression of SNRPF mRNA (PMID 29432896)
- [[the compound co-treated with Ethanol] results in increased abundance of [Particulate Matter co-treated with Polycyclic Aromatic Hydrocarbons]] which results in decreased expression of SNRPG mRNA (PMID 29432896)
- [[the compound co-treated with 1-Butanol] results in increased abundance of [Particulate Matter co-treated with Polycyclic Aromatic Hydrocarbons]] which results in decreased expression of SNRPGP15 mRNA (PMID 29432896)
- [[the compound co-treated with Ethanol] results in increased abundance of [Particulate Matter co-treated with Polycyclic Aromatic Hydrocarbons]] which results in decreased expression of SNRPGP2 mRNA (PMID 29432896)
- [[the compound co-treated with 1-Butanol] results in increased abundance of [Particulate Matter co-treated with Polycyclic Aromatic Hydrocarbons]] which results in increased expression of SNU13 mRNA (PMID 29432896)
- [[the compound co-treated with isobutyl alcohol] results in increased abundance of [Particulate Matter co-treated with Polycyclic Aromatic Hydrocarbons]] which results in increased expression of SNX5P2 mRNA (PMID 29432896)
- [[the compound co-treated with isobutyl alcohol] results in increased abundance of [Particulate Matter co-treated with Polycyclic Aromatic Hydrocarbons]] which results in decreased expression of SNX8 mRNA (PMID 29432896)
- [the compound results in increased abundance of [Particulate Matter co-treated with Polycyclic Aromatic Hydrocarbons]] which results in increased expression of SORBS3 mRNA (PMID 29432896)
- [[the compound co-treated with 1-Butanol] results in increased abundance of [Particulate Matter co-treated with Polycyclic Aromatic Hydrocarbons]] which results in decreased expression of SORT1 mRNA (PMID 29432896)
- [[the compound co-treated with 1-Butanol] results in increased abundance of [Particulate Matter co-treated with Polycyclic Aromatic Hydrocarbons]] which results in increased expression of SOX15 mRNA (PMID 29432896)
- [[the compound co-treated with Ethanol] results in increased abundance of [Particulate Matter co-treated with Polycyclic Aromatic Hydrocarbons]] which results in increased expression of SOX15 mRNA (PMID 29432896)
- [[the compound co-treated with isobutyl alcohol] results in increased abundance of [Particulate Matter co-treated with Polycyclic Aromatic Hydrocarbons]] which results in increased expression of SOX15 mRNA (PMID 29432896)
- [the compound results in increased abundance of [Particulate Matter co-treated with Polycyclic Aromatic Hydrocarbons]] which results in increased expression of SOX15 mRNA (PMID 29432896)
- [[the compound co-treated with 1-Butanol] results in increased abundance of [Particulate Matter co-treated with Polycyclic Aromatic Hydrocarbons]] which results in increased expression of SOX7 mRNA (PMID 29432896)
- [[the compound co-treated with 1-Butanol] results in increased abundance of [Particulate Matter co-treated with Polycyclic Aromatic Hydrocarbons]] which results in decreased expression of SP1 mRNA (PMID 29432896)
- [[the compound co-treated with isobutyl alcohol] results in increased abundance of [Particulate Matter co-treated with Polycyclic Aromatic Hydrocarbons]] which results in decreased expression of SPA17 mRNA (PMID 29432896)
- [[the compound co-treated with isobutyl alcohol] results in increased abundance of [Particulate Matter co-treated with Polycyclic Aromatic Hydrocarbons]] which results in increased expression of SPATS2L mRNA (PMID 29432896)
- [[the compound co-treated with 1-Butanol] results in increased abundance of [Particulate Matter co-treated with Polycyclic Aromatic Hydrocarbons]] which results in decreased expression of SPC24 mRNA (PMID 29432896)
- [[the compound co-treated with 1-Butanol] results in increased abundance of [Particulate Matter co-treated with Polycyclic Aromatic Hydrocarbons]] which results in decreased expression of SPDYE8 mRNA (PMID 29432896)
- [[the compound co-treated with 1-Butanol] results in increased abundance of [Particulate Matter co-treated with Polycyclic Aromatic Hydrocarbons]] which results in increased expression of SPHK1 mRNA (PMID 29432896)
- [[the compound co-treated with Ethanol] results in increased abundance of [Particulate Matter co-treated with Polycyclic Aromatic Hydrocarbons]] which results in increased expression of SPHK1 mRNA (PMID 29432896)
- [[the compound co-treated with isobutyl alcohol] results in increased abundance of [Particulate Matter co-treated with Polycyclic Aromatic Hydrocarbons]] which results in increased expression of SPHK1 mRNA (PMID 29432896)
- [the compound results in increased abundance of [Particulate Matter co-treated with Polycyclic Aromatic Hydrocarbons]] which results in increased expression of SPHK1 mRNA (PMID 29432896)
- [[the compound co-treated with isobutyl alcohol] results in increased abundance of [Particulate Matter co-treated with Polycyclic Aromatic Hydrocarbons]] which results in decreased expression of SPHK2 mRNA (PMID 29432896)
- [[the compound co-treated with 1-Butanol] results in increased abundance of [Particulate Matter co-treated with Polycyclic Aromatic Hydrocarbons]] which results in increased expression of SPINT1 mRNA (PMID 29432896)
- [[the compound co-treated with 1-Butanol] results in increased abundance of [Particulate Matter co-treated with Polycyclic Aromatic Hydrocarbons]] which results in increased expression of SPINT2 mRNA (PMID 29432896)
- [[the compound co-treated with Ethanol] results in increased abundance of [Particulate Matter co-treated with Polycyclic Aromatic Hydrocarbons]] which results in increased expression of SPINT2 mRNA (PMID 29432896)
- [[the compound co-treated with 1-Butanol] results in increased abundance of [Particulate Matter co-treated with Polycyclic Aromatic Hydrocarbons]] which results in increased expression of SPOCD1 mRNA (PMID 29432896)
- [[the compound co-treated with Ethanol] results in increased abundance of [Particulate Matter co-treated with Polycyclic Aromatic Hydrocarbons]] which results in increased expression of SPOCD1 mRNA (PMID 29432896)
- [the compound results in increased abundance of [Particulate Matter co-treated with Polycyclic Aromatic Hydrocarbons]] which results in increased expression of SPOCD1 mRNA (PMID 29432896)
- [[the compound co-treated with 1-Butanol] results in increased abundance of [Particulate Matter co-treated with Polycyclic Aromatic Hydrocarbons]] which results in decreased expression of SPOUT1 mRNA (PMID 29432896)
- [[the compound co-treated with Ethanol] results in increased abundance of [Particulate Matter co-treated with Polycyclic Aromatic Hydrocarbons]] which results in decreased expression of SPRY1 mRNA (PMID 29432896)
- [[the compound co-treated with isobutyl alcohol] results in increased abundance of [Particulate Matter co-treated with Polycyclic Aromatic Hydrocarbons]] which results in increased expression of SPRY2 mRNA (PMID 29432896)
- [[the compound co-treated with 1-Butanol] results in increased abundance of [Particulate Matter co-treated with Polycyclic Aromatic Hydrocarbons]] which results in increased expression of SPSB1 mRNA (PMID 29432896)
- [[the compound co-treated with 1-Butanol] results in increased abundance of [Particulate Matter co-treated with Polycyclic Aromatic Hydrocarbons]] which results in increased expression of SPTAN1 mRNA (PMID 29432896)
- [the compound results in increased abundance of [Particulate Matter co-treated with Polycyclic Aromatic Hydrocarbons]] which results in increased expression of SPTAN1 mRNA (PMID 29432896)
- [[the compound co-treated with Ethanol] results in increased abundance of [Particulate Matter co-treated with Polycyclic Aromatic Hydrocarbons]] which results in decreased expression of SQLE mRNA (PMID 29432896)
- [the compound results in increased abundance of [Particulate Matter co-treated with Polycyclic Aromatic Hydrocarbons]] which results in decreased expression of SQLE mRNA (PMID 29432896)
- [the compound results in increased abundance of [Particulate Matter co-treated with Polycyclic Aromatic Hydrocarbons]] which results in increased expression of SRP19 mRNA (PMID 29432896)
- [[the compound co-treated with Ethanol] results in increased abundance of [Particulate Matter co-treated with Polycyclic Aromatic Hydrocarbons]] which results in decreased expression of SRP54 mRNA (PMID 29432896)
- [[the compound co-treated with isobutyl alcohol] results in increased abundance of [Particulate Matter co-treated with Polycyclic Aromatic Hydrocarbons]] which results in decreased expression of SRP54 mRNA (PMID 29432896)
- [[the compound co-treated with Ethanol] results in increased abundance of [Particulate Matter co-treated with Polycyclic Aromatic Hydrocarbons]] which results in decreased expression of SRP9 mRNA (PMID 29432896)
- [[the compound co-treated with isobutyl alcohol] results in increased abundance of [Particulate Matter co-treated with Polycyclic Aromatic Hydrocarbons]] which results in decreased expression of SRP9P1 mRNA (PMID 29432896)
- [the compound results in increased abundance of [Particulate Matter co-treated with Polycyclic Aromatic Hydrocarbons]] which results in increased expression of SRSF5 mRNA (PMID 29432896)
- [[the compound co-treated with 1-Butanol] results in increased abundance of [Particulate Matter co-treated with Polycyclic Aromatic Hydrocarbons]] which results in increased expression of SRXN1 mRNA (PMID 29432896)
- [the compound results in increased abundance of [Particulate Matter co-treated with Polycyclic Aromatic Hydrocarbons]] which results in increased expression of SRXN1 mRNA (PMID 29432896)
- [[the compound co-treated with Ethanol] results in increased abundance of [Particulate Matter co-treated with Polycyclic Aromatic Hydrocarbons]] which results in decreased expression of SS18L2 mRNA (PMID 29432896)
- [[the compound co-treated with Ethanol] results in increased abundance of [Particulate Matter co-treated with Polycyclic Aromatic Hydrocarbons]] which results in decreased expression of SSBP1 mRNA (PMID 29432896)
- [[the compound co-treated with 1-Butanol] results in increased abundance of [Particulate Matter co-treated with Polycyclic Aromatic Hydrocarbons]] which results in increased expression of ST14 mRNA (PMID 29432896)
- [[the compound co-treated with Ethanol] results in increased abundance of [Particulate Matter co-treated with Polycyclic Aromatic Hydrocarbons]] which results in increased expression of ST14 mRNA (PMID 29432896)
- [[the compound co-treated with isobutyl alcohol] results in increased abundance of [Particulate Matter co-treated with Polycyclic Aromatic Hydrocarbons]] which results in increased expression of ST14 mRNA (PMID 29432896)
- [the compound results in increased abundance of [Particulate Matter co-treated with Polycyclic Aromatic Hydrocarbons]] which results in decreased expression of ST3GAL5 mRNA (PMID 29432896)
- [[the compound co-treated with 1-Butanol] results in increased abundance of [Particulate Matter co-treated with Polycyclic Aromatic Hydrocarbons]] which results in increased expression of STARD10 mRNA (PMID 29432896)
- [[the compound co-treated with Ethanol] results in increased abundance of [Particulate Matter co-treated with Polycyclic Aromatic Hydrocarbons]] which results in increased expression of STC2 mRNA (PMID 29432896)
- [the compound results in increased abundance of [Particulate Matter co-treated with Polycyclic Aromatic Hydrocarbons]] which results in increased expression of STC2 mRNA (PMID 29432896)
- [[the compound co-treated with isobutyl alcohol] results in increased abundance of [Particulate Matter co-treated with Polycyclic Aromatic Hydrocarbons]] which results in increased expression of STK26 mRNA (PMID 29432896)
- [[the compound co-treated with isobutyl alcohol] results in increased abundance of [Particulate Matter co-treated with Polycyclic Aromatic Hydrocarbons]] which results in decreased expression of STMN1 mRNA (PMID 29432896)
- [the compound results in increased abundance of [Particulate Matter co-treated with Polycyclic Aromatic Hydrocarbons]] which results in decreased expression of STMN3 mRNA (PMID 29432896)
- [the compound results in increased abundance of [Particulate Matter co-treated with Polycyclic Aromatic Hydrocarbons]] which results in decreased expression of STX2 mRNA (PMID 29432896)
- [[the compound co-treated with isobutyl alcohol] results in increased abundance of [Particulate Matter co-treated with Polycyclic Aromatic Hydrocarbons]] which results in decreased expression of STX8 mRNA (PMID 29432896)
- [[the compound co-treated with 1-Butanol] results in increased abundance of [Particulate Matter co-treated with Polycyclic Aromatic Hydrocarbons]] which results in increased expression of STXBP2 mRNA (PMID 29432896)
- [the compound results in increased abundance of [Particulate Matter co-treated with Polycyclic Aromatic Hydrocarbons]] which results in decreased expression of SUN2 mRNA (PMID 29432896)
- [[the compound co-treated with 1-Butanol] results in increased abundance of [Particulate Matter co-treated with Polycyclic Aromatic Hydrocarbons]] which results in decreased expression of SVEP1 mRNA (PMID 29432896)
- [[the compound co-treated with Ethanol] results in increased abundance of [Particulate Matter co-treated with Polycyclic Aromatic Hydrocarbons]] which results in increased expression of SYT8 mRNA (PMID 29432896)
- [[the compound co-treated with 1-Butanol] results in increased abundance of [Particulate Matter co-treated with Polycyclic Aromatic Hydrocarbons]] which results in increased expression of SYVN1 mRNA (PMID 29432896)
- [[the compound co-treated with 1-Butanol] results in increased abundance of [Particulate Matter co-treated with Polycyclic Aromatic Hydrocarbons]] which results in increased expression of TACC2 mRNA (PMID 29432896)
- [the compound results in increased abundance of [Particulate Matter co-treated with Polycyclic Aromatic Hydrocarbons]] which results in increased expression of TACC2 mRNA (PMID 29432896)
- [[the compound co-treated with 1-Butanol] results in increased abundance of [Particulate Matter co-treated with Polycyclic Aromatic Hydrocarbons]] which results in increased expression of TACSTD2 mRNA (PMID 29432896)
- [[the compound co-treated with Ethanol] results in increased abundance of [Particulate Matter co-treated with Polycyclic Aromatic Hydrocarbons]] which results in increased expression of TACSTD2 mRNA (PMID 29432896)
- [[the compound co-treated with isobutyl alcohol] results in increased abundance of [Particulate Matter co-treated with Polycyclic Aromatic Hydrocarbons]] which results in increased expression of TACSTD2 mRNA (PMID 29432896)

Compound: Gasoline (MeSH D005742)
